Constitutive Signaling by NOTCH1 PEST Domain Mutants

Organism: Homo sapiens
Source: Reactome R-HSA-2644606

As NOTCH1 PEST domain is intracellular, NOTCH1 PEST domain mutants are expected to behave as the wild-type NOTCH1 with respect to ligand binding and proteolytic cleavage mediated activation of signaling. However, once the NICD1 fragment of NOTCH1 is released, PEST domain mutations prolong its half-life and transcriptional activity through interference with FBXW7 (FBW7)-mediated ubiquitination and degradation of NICD1 (Weng et al. 2004, Thompson et al. 2007, O'Neil et al. 2007). All NOTCH1 PEST domain mutants annotated here (NOTCH1 Q2395*, NOTCH1 Q2440*, NOTCH1 P2474Afs*4 and NOTCH1 P2514Rfs*4) either have a truncated PEST domain or lack the PEST domain completely.
Evidence (PubMed): 15472075, 17646409, 17646408

Part of: Signaling by NOTCH1 PEST Domain Mutants in Cancer

Steps, following the curated links (steps without a link are placed after those that make their inputs):

Step 1. Ubiquitination of DLL/JAG ligands upon binding to NOTCH1 PEST domain mutants
DLL/JAG:NOTCH1 PEST Domain Mutants [plasma membrane] + ubiquitin [cytosol] -> Ub-DLL/JAG:NOTCH1 PEST Domain Mutants [plasma membrane]
Catalysed by: MIB/NEURL [cytosol], ubiquitin-protein transferase activity (EC 6.3.2.19)
Ubiquitination of DLL/JAG ligands upon binding to NOTCH1 PEST domain mutants has not been investigated but is assumed to occur based on the behavior of the wild-type NOTCH1 (Lai et al. 2001, Itoh et al. 2003, Koo et al. 2005, Lai et al. 2005, Le Borgne et al. 2005, Pistouli et al. 2005, Song et al. 2006, Koo et al. 2007, Koutelou et al. 2008).
Where:
  DLL/JAG:NOTCH1 PEST Domain Mutants = any of DLL1:NOTCH1 PEST Domain Mutants, DLL4:NOTCH1 PEST Domain Mutants, JAG1:NOTCH1 PEST Domain Mutants, JAG2:NOTCH1 PEST Domain Mutants
  DLL1:NOTCH1 PEST Domain Mutants = complex of NOTCH1 PEST domain mutants, DLL1
  NOTCH1 PEST domain mutants = any of NOTCH1 P2514Rfs*4, NOTCH1 Q2395*, NOTCH1 Q2440*, NOTCH1 P2474Afs*4
  NOTCH1 P2514Rfs*4 = complex of NOTCH1 Extracellular fragment (NECD1) {O-fucosyl-L-threonine at 73, O-fucosyl-L-threonine at 116, O-fucosyl-L-threonine at 194, O-fucosyl-L-threonine at 232, O-fucosyl-L-threonine at 311, O-fucosyl-L-threonine at 349, O-fucosyl-L-threonine at 466, O-fucosyl-L-threonine at 617, O-fucosyl-L-threonine at 692, O-fucosyl-L-threonine at 767, O-fucosyl-L-threonine at 805, O-fucosyl-L-serine at 883, O-fucosyl-L-serine at 921, O-fucosyl-L-threonine at 997, O-fucosyl-L-threonine at 1035, O-fucosyl-L-threonine at 1159, O-fucosyl-L-threonine at 1197, O-fucosyl-L-threonine at 1243, O-fucosyl-L-threonine at 1321, O-fucosyl-L-threonine at 1362, O-fucosyl-L-threonine at 1402, O-glucosyl-L-serine at 65, O-glucosyl-L-serine at 146, O-glucosyl-L-serine at 378, O-glucosyl-L-serine at 458, O-glucosyl-L-serine at 496, O-glucosyl-L-serine at 534, O-glucosyl-L-serine at 609, O-glucosyl-L-serine at 647, O-glucosyl-L-serine at 722, O-glucosyl-L-serine at 759, O-glucosyl-L-serine at 797, O-glucosyl-L-serine at 951, O-glucosyl-L-serine at 1027, O-glucosyl-L-serine at 1065, O-glucosyl-L-serine at 1189, O-glucosyl-L-serine at 1273}, NOTCH1 P2514Rfs*4 Transmembrane Fragment
  NOTCH1 P2514Rfs*4 Transmembrane Fragment: with Replacement of residues 2514 to 2516 by RVP
  NOTCH1 Q2395* = complex of NOTCH1 Extracellular fragment (NECD1) {O-fucosyl-L-threonine at 73, O-fucosyl-L-threonine at 116, O-fucosyl-L-threonine at 194, O-fucosyl-L-threonine at 232, O-fucosyl-L-threonine at 311, O-fucosyl-L-threonine at 349, O-fucosyl-L-threonine at 466, O-fucosyl-L-threonine at 617, O-fucosyl-L-threonine at 692, O-fucosyl-L-threonine at 767, O-fucosyl-L-threonine at 805, O-fucosyl-L-serine at 883, O-fucosyl-L-serine at 921, O-fucosyl-L-threonine at 997, O-fucosyl-L-threonine at 1035, O-fucosyl-L-threonine at 1159, O-fucosyl-L-threonine at 1197, O-fucosyl-L-threonine at 1243, O-fucosyl-L-threonine at 1321, O-fucosyl-L-threonine at 1362, O-fucosyl-L-threonine at 1402, O-glucosyl-L-serine at 65, O-glucosyl-L-serine at 146, O-glucosyl-L-serine at 378, O-glucosyl-L-serine at 458, O-glucosyl-L-serine at 496, O-glucosyl-L-serine at 534, O-glucosyl-L-serine at 609, O-glucosyl-L-serine at 647, O-glucosyl-L-serine at 722, O-glucosyl-L-serine at 759, O-glucosyl-L-serine at 797, O-glucosyl-L-serine at 951, O-glucosyl-L-serine at 1027, O-glucosyl-L-serine at 1065, O-glucosyl-L-serine at 1189, O-glucosyl-L-serine at 1273}, NOTCH1 Q2395* Transmembrane Fragment
  NOTCH1 Q2440* = complex of NOTCH1 Extracellular fragment (NECD1) {O-fucosyl-L-threonine at 73, O-fucosyl-L-threonine at 116, O-fucosyl-L-threonine at 194, O-fucosyl-L-threonine at 232, O-fucosyl-L-threonine at 311, O-fucosyl-L-threonine at 349, O-fucosyl-L-threonine at 466, O-fucosyl-L-threonine at 617, O-fucosyl-L-threonine at 692, O-fucosyl-L-threonine at 767, O-fucosyl-L-threonine at 805, O-fucosyl-L-serine at 883, O-fucosyl-L-serine at 921, O-fucosyl-L-threonine at 997, O-fucosyl-L-threonine at 1035, O-fucosyl-L-threonine at 1159, O-fucosyl-L-threonine at 1197, O-fucosyl-L-threonine at 1243, O-fucosyl-L-threonine at 1321, O-fucosyl-L-threonine at 1362, O-fucosyl-L-threonine at 1402, O-glucosyl-L-serine at 65, O-glucosyl-L-serine at 146, O-glucosyl-L-serine at 378, O-glucosyl-L-serine at 458, O-glucosyl-L-serine at 496, O-glucosyl-L-serine at 534, O-glucosyl-L-serine at 609, O-glucosyl-L-serine at 647, O-glucosyl-L-serine at 722, O-glucosyl-L-serine at 759, O-glucosyl-L-serine at 797, O-glucosyl-L-serine at 951, O-glucosyl-L-serine at 1027, O-glucosyl-L-serine at 1065, O-glucosyl-L-serine at 1189, O-glucosyl-L-serine at 1273}, NOTCH1 Q2440* Transmembrane Fragment
  NOTCH1 P2474Afs*4 = complex of NOTCH1 Extracellular fragment (NECD1) {O-fucosyl-L-threonine at 73, O-fucosyl-L-threonine at 116, O-fucosyl-L-threonine at 194, O-fucosyl-L-threonine at 232, O-fucosyl-L-threonine at 311, O-fucosyl-L-threonine at 349, O-fucosyl-L-threonine at 466, O-fucosyl-L-threonine at 617, O-fucosyl-L-threonine at 692, O-fucosyl-L-threonine at 767, O-fucosyl-L-threonine at 805, O-fucosyl-L-serine at 883, O-fucosyl-L-serine at 921, O-fucosyl-L-threonine at 997, O-fucosyl-L-threonine at 1035, O-fucosyl-L-threonine at 1159, O-fucosyl-L-threonine at 1197, O-fucosyl-L-threonine at 1243, O-fucosyl-L-threonine at 1321, O-fucosyl-L-threonine at 1362, O-fucosyl-L-threonine at 1402, O-glucosyl-L-serine at 65, O-glucosyl-L-serine at 146, O-glucosyl-L-serine at 378, O-glucosyl-L-serine at 458, O-glucosyl-L-serine at 496, O-glucosyl-L-serine at 534, O-glucosyl-L-serine at 609, O-glucosyl-L-serine at 647, O-glucosyl-L-serine at 722, O-glucosyl-L-serine at 759, O-glucosyl-L-serine at 797, O-glucosyl-L-serine at 951, O-glucosyl-L-serine at 1027, O-glucosyl-L-serine at 1065, O-glucosyl-L-serine at 1189, O-glucosyl-L-serine at 1273}, NOTCH1 P2474Afs*4 Transmembrane Fragment
  NOTCH1 P2474Afs*4 Transmembrane Fragment: with Replacement of residues 2474 to 2476 by AHP
  DLL4:NOTCH1 PEST Domain Mutants = complex of DLL4, NOTCH1 PEST domain mutants
  JAG1:NOTCH1 PEST Domain Mutants = complex of NOTCH1 PEST domain mutants, JAG1
  JAG2:NOTCH1 PEST Domain Mutants = complex of JAG2, NOTCH1 PEST domain mutants
  ubiquitin = any of RPS27A(1-76), UBA52(1-76), UBB(1-76), UBB(77-152), UBB(153-228), UBC(1-76), UBC(77-152), UBC(153-228), UBC(229-304), UBC(305-380), UBC(381-456), UBC(457-532), UBC(533-608), UBC(609-684)
  Ub-DLL/JAG:NOTCH1 PEST Domain Mutants = complex of DLL/JAG:NOTCH1 PEST Domain Mutants, ubiquitin
  MIB/NEURL = any of MIB1, MIB2, NEURL (NEURL1), NEURL1B
Evidence (PubMed): 18043734, 11740940, 12530964, 18077452, 17003037, 15760269, 15829515, 16093323, 15824097

Step 2. ADAM10/17 cleaves ligand-bound NOTCH1 PEST domain mutants to produce NEXT1 PEST domain mutants
Ub-DLL/JAG:NOTCH1 PEST Domain Mutants -> NOTCH1 fragment:Ub-DSL + NEXT1 PEST domain mutants
Takes place in: plasma membrane
Catalysed by: ADAM10/17:Zn2+, metallopeptidase activity
After NOTCH1 PEST domain mutants bind a DLL (DLL1 or DLL4) or JAG ligand (JAG1 or JAG2) in trans, they are expected to be cleaved by ADAM10 or ADAM17 metalloproteases, like the wild-type ligand-bound NOTCH1, to produce NEXT1 PEST domain mutant fragments (Pan and Rubin 1997, Brou et al. 2000, Hartmann et al. 2002, Gordon et al. 2007, van Tetering et al. 2009).
Where:
  NOTCH1 fragment:Ub-DSL = complex of NOTCH1 fragment:DSL, ubiquitin
  NOTCH1 fragment:DSL = complex of NOTCH1 fragment, DSL
  NOTCH1 fragment = complex of NOTCH1(1665-1720), NOTCH1 Extracellular fragment (NECD1) {O-fucosyl-L-threonine at 73, O-fucosyl-L-threonine at 116, O-fucosyl-L-threonine at 194, O-fucosyl-L-threonine at 232, O-fucosyl-L-threonine at 311, O-fucosyl-L-threonine at 349, O-fucosyl-L-threonine at 466, O-fucosyl-L-threonine at 617, O-fucosyl-L-threonine at 692, O-fucosyl-L-threonine at 767, O-fucosyl-L-threonine at 805, O-fucosyl-L-serine at 883, O-fucosyl-L-serine at 921, O-fucosyl-L-threonine at 997, O-fucosyl-L-threonine at 1035, O-fucosyl-L-threonine at 1159, O-fucosyl-L-threonine at 1197, O-fucosyl-L-threonine at 1243, O-fucosyl-L-threonine at 1321, O-fucosyl-L-threonine at 1362, O-fucosyl-L-threonine at 1402, O-glucosyl-L-serine at 65, O-glucosyl-L-serine at 146, O-glucosyl-L-serine at 378, O-glucosyl-L-serine at 458, O-glucosyl-L-serine at 496, O-glucosyl-L-serine at 534, O-glucosyl-L-serine at 609, O-glucosyl-L-serine at 647, O-glucosyl-L-serine at 722, O-glucosyl-L-serine at 759, O-glucosyl-L-serine at 797, O-glucosyl-L-serine at 951, O-glucosyl-L-serine at 1027, O-glucosyl-L-serine at 1065, O-glucosyl-L-serine at 1189, O-glucosyl-L-serine at 1273}
  DSL = any of DLL1, DLL4, JAG1, JAG2
  NEXT1 PEST domain mutants = any of NEXT1 P2514Rfs*4 (NOTCH1), NEXT1 Q2395* (NOTCH1), NEXT1 Q2440* (NOTCH1), NEXT1 P2474Afs*4 (NOTCH1)
  NEXT1 P2514Rfs*4 (NOTCH1): with Replacement of residues 2514 to 2516 by RVP
  NEXT1 P2474Afs*4 (NOTCH1): with Replacement of residues 2474 to 2476 by AHP
  ADAM10/17:Zn2+ = complex of ADAM10/17, Zn2+
  ADAM10/17 = any of ADAM10, ADAM17(215-824)
Evidence (PubMed): 10882063, 9244301, 17401372, 12354787, 19726682

Step 3. NEXT1 PEST domain mutants are cleaved to produce NICD1 PEST domain mutants
NEXT1 PEST domain mutants [plasma membrane] -> NOTCH1(1721-1753) [plasma membrane] + NICD1 PEST Domain Mutants [cytosol]
Catalysed by: gamma-secretase complex [plasma membrane], aspartic-type endopeptidase activity (active unit: PSEN) (EC 3.4.23.-)
NEXT1 PEST domain mutant fragments are expected to be cleaved by the gamma-secretase complex at the S3 site in a similar manner to wild-type NEXT1 (Schroeter et al. 1998, De Strooper et al. 1999, Huppert et al. 2000, Fortini 2002, Rustighi et al. 2009).
Where:
  NICD1 PEST Domain Mutants = any of NICD1 P2514Rfs*4 (NOTCH1), NICD1 Q2395* (NOTCH1), NICD1 Q2440* (NOTCH1) {L-glutamine 2440 mutated}, NICD1 P2474Afs*4 (NOTCH1)
  NICD1 P2514Rfs*4 (NOTCH1): with Replacement of residues 2514 to 2516 by RVP
  NICD1 P2474Afs*4 (NOTCH1): with Replacement of residues 2474 to 2476 by AHP
  gamma-secretase complex = complex of NCSTN, APH-1, PSEN, PSENEN
  APH-1 = any of APH1B, APH1A
  PSEN = any of PSEN2, PS1
  PSEN2 = complex of PSEN2(298-448), PSEN2(1-297)
  PS1 = complex of PSEN1(299-467), PSEN1(1-298)
Evidence (PubMed): 10206645, 12209127, 9620803, 10879540, 19151708
Follows, from another pathway: NOTCH1 HD+PEST domain mutants are cleaved by ADAM10/17 irrespective of ligand binding (in Constitutive Signaling by NOTCH1 HD+PEST Domain Mutants)
Next: step 4

Step 4. NICD1 PEST domain mutants translocate from cytosol to nucleus
NICD1 PEST Domain Mutants [cytosol] -> NICD1 PEST Domain Mutants [nucleoplasm]
Cytosolic NICD1 PEST domain mutants are expected to translocate to the nucleus in an identical manner to wild-type NICD1.
Evidence (PubMed): 9604939, 9651681
Next: step 5

Step 5. NICD1 PEST domain mutants displace co-repressor complex from RBPJ (CSL)
CSL NCOR corepressor complex + NICD1 PEST Domain Mutants -> NCOR:HDAC:TBL1 + NICD1 PEST domain mutants:RBPJ:SNW1
Takes place in: nucleoplasm
In the nucleus, NICD1 PEST domain mutants are expected to displace the NCOR co-repressor and form a complex with RBPJ and SNW1, like wild-type NICD1 (Oka et al. 1995, Kao et al. 1998, Zhou et al. 2000, Perissi et al. 2004, Perissi et al. 2008).
Where:
  CSL NCOR corepressor complex = complex of SNW1, TBL1, RBPJ, HDAC, NCOR1, NCOR2
  TBL1 = any of TBL1X, TBL1XR1
  HDAC = any of HDAC1, HDAC10, HDAC3, HDAC5, HDAC7, HDAC9, HDAC11, HDAC2, HDAC4, HDAC6, HDAC8
  NCOR1, NCOR2 = any of NCOR1, NCOR2
  NCOR:HDAC:TBL1 = complex of TBL1, HDAC, NCOR1, NCOR2
  NICD1 PEST domain mutants:RBPJ:SNW1 = complex of SNW1, RBPJ, NICD1 PEST Domain Mutants
Evidence (PubMed): 18374649, 7588063, 14980219, 10713164, 9694793
Next: step 6

Step 6. NICD1 PEST domain mutants in complex with RBPJ (CSL) bind MAML
MAML + CREBBP + EP300 + NICD1 PEST domain mutants:RBPJ:SNW1 + PCAF -> NOTCH1 PEST Domain Mutants Coactivator Complex
Takes place in: nucleoplasm
NICD1 PEST domain mutants in complex with RBPJ and SNW1 are expected, similar to the wild-type NICD1:RBPJ:SNW1 complex, to recruit MAML and histone acetylatransferases to form the NOTCH1 PEST domain mutants coactivator complex (Fryer et al. 2002, Wallberg et al. 2002, Nam et al. 2006).
Where:
  MAML = any of MAML1, MAML2, MAML3, MAMLD1
  PCAF = any of KAT2B, KAT2A
  NOTCH1 PEST Domain Mutants Coactivator Complex = complex of MAML, CREBBP, EP300, NICD1 PEST domain mutants:RBPJ:SNW1, PCAF
Evidence (PubMed): 16530044, 12391150, 12050117
Next: step 12, step 16, step 10, step 7, step 14

Step 7. NOTCH1 PEST domain mutants coactivator complex binds CDK8:CCNC
CDK8:CCNC + NOTCH1 PEST Domain Mutants Coactivator Complex -> NOTCH1 PEST Domain Mutants Coactivator Complex:CDK8:CCNC
Takes place in: nucleoplasm
MAML is expected to recruit CDK8 to NICD1 PEST domain mutants like it recruits CDK8 to wild-type NICD1 (Fryer et al. 2004).
Where:
  CDK8:CCNC = complex of CDK8, CCNC
  NOTCH1 PEST Domain Mutants Coactivator Complex:CDK8:CCNC = complex of CDK8:CCNC, NOTCH1 PEST Domain Mutants Coactivator Complex
Evidence (PubMed): 15546612
Next: step 8

Step 8. CDK8 phosphorylates NICD1 PEST domain mutants
NOTCH1 PEST Domain Mutants Coactivator Complex:CDK8:CCNC + ATP -> ADP + CDK8:CCNC + MAML + CREBBP + p-NICD1 PEST domain mutants + EP300 + RBPJ:SNW1 + PCAF
Takes place in: nucleoplasm
Catalysed by: NOTCH1 PEST Domain Mutants Coactivator Complex:CDK8:CCNC, cyclin-dependent protein serine/threonine kinase activity (EC 2.7.11.22)
While CDK8 can probably phosphorylate the TAD domain of NICD1 PEST domain mutants, it cannot phosphorylate the PEST domain of these mutants as it is partially or completely truncated (Fryer et al. 2004).
Where:
  p-NICD1 PEST domain mutants = any of p-NICD1 P2514Rfs*4 (NOTCH1), p-NICD1 Q2395* (NOTCH1), p-NICD1 Q2440* (NOTCH1), p-NICD1 P2474Afs*4 (NOTCH1)
  p-NICD1 P2514Rfs*4 (NOTCH1): with Replacement of residues 2514 to 2516 by RVP, O-phospho-L-serine
  p-NICD1 Q2395* (NOTCH1): with O-phospho-L-serine
  p-NICD1 Q2440* (NOTCH1): with O-phospho-L-serine
  p-NICD1 P2474Afs*4 (NOTCH1): with O-phospho-L-serine, Replacement of residues 2474 to 2476 by AHP
  RBPJ:SNW1 = complex of SNW1, RBPJ
Evidence (PubMed): 15546612
Next: step 9

Step 9. p-NICD1 PEST domain mutants do not bind FBXW7
Failed reaction: it does not take place, and no products form. Normal inputs: FBXW7:SKP1:CUL1:RBX1 + p-NICD1 PEST domain mutants
Takes place in: nucleoplasm
As binding of WD40 repeats of FBXW7 requires conserved phosphodegron in the PEST domain of NICD1, especially phosphorylation of threonine residue T2511 and serine residue S2513, FBXW7 cannot bind NICD1 PEST domain mutants which lack the conserved phosphodegron due to truncation of the PEST domain, or are not phosphorylated on conserved threonine and serine residues due to point mutations. Inability to bind FBXW7 and undergo FBXW7-mediated ubiquitination and degradation prolongs the half-life of NICD1 PEST domain mutants and results in persistent NOTCH1 signaling (O'Neil et al. 2007, Thompson et al. 2007).
Where:
  FBXW7:SKP1:CUL1:RBX1 = complex of FBXW7alpha/gamma, Skp1, CUL1, RBX1
  FBXW7alpha/gamma = any of FBXW7, FBXW7-4
Evidence (PubMed): 17646409, 17646408

Step 10. NOTCH1 PEST domain mutants bind promoters of HEY genes
HEY Genes + NOTCH1 PEST Domain Mutants Coactivator Complex -> NOTCH1 PEST Domain Mutants Coactivator Complex:HEY Genes
Takes place in: nucleoplasm
NICD1 PEST domain mutant coactivator complexes are expected to bind promoters of HEY genes (HEY1, HEY2 and HEYL) in a similar manner to the wild-type NOTCH1 Coactivator Complex (Maier and Gessler 2000, Arnett et al. 2010).
Where:
  HEY Genes = any of HEY1 gene, HEY2 gene, HEYL Gene
  NOTCH1 PEST Domain Mutants Coactivator Complex:HEY Genes = complex of HEY Genes, NOTCH1 PEST Domain Mutants Coactivator Complex
Evidence (PubMed): 10964718, 20972443
Next: step 11

Step 11. NOTCH1 PEST domain mutants stimulate HEY transcription
HEY Genes -> HEY
Takes place in: nucleoplasm
Activators (+): NOTCH1 PEST Domain Mutants Coactivator Complex:HEY Genes
NICD1 PEST domain mutants are expected to stimulate transcription of HEY genes (HEY1, HEY2 and HEYL) in a similar manner to wild-type NICD1 (Fischer et al. 2004, Leimeister et al. 2000, Maier et al. 2000, Arnett et al. 2010).
Where:
  HEY = any of HEY1, HEY2, HEYL
Evidence (PubMed): 10964718, 20972443, 15107403, 11044625

Step 12. NOTCH1 PEST domain mutants bind HES1 promoter
NOTCH1 PEST Domain Mutants Coactivator Complex + HES1 gene -> NOTCH1 PEST Domain Mutants Coactivator Complex:HES1 Gene
Takes place in: nucleoplasm
NICD1 PEST domain mutants-containing coactivator complexes are expected to bind HES1 promoter in a similar manner to the wild-type NOTCH1 Coactivator Complex (Jarriault et al. 1995).
Where:
  NOTCH1 PEST Domain Mutants Coactivator Complex:HES1 Gene = complex of NOTCH1 PEST Domain Mutants Coactivator Complex, HES1 gene
Evidence (PubMed): 7566092
Next: step 13

Step 13. NOTCH1 PEST domain mutants stimulate HES1 transcription
HES1 gene -> HES1
Takes place in: nucleoplasm
Activators (+): NOTCH1 PEST Domain Mutants Coactivator Complex:HES1 Gene (active unit: NOTCH1 PEST Domain Mutants Coactivator Complex)
NICD1 PEST domain mutants are expected to stimulate HES1 transcription in a similar manner to wild-type NICD1 (Jarriault et al. 1995).
Evidence (PubMed): 7566092

Step 14. NOTCH1 PEST domain mutants bind HES5 promoter
HES5 gene + NOTCH1 PEST Domain Mutants Coactivator Complex -> NOTCH1 PEST Domain Mutants Coactivator Complex:HES5 Gene
Takes place in: nucleoplasm
NICD1 PEST domain mutants coactivator complexes are expected to bind HES5 promoter in a similar manner to the wild-type NOTCH1 Coactivator Complex (Arnett et al. 2010).
Where:
  NOTCH1 PEST Domain Mutants Coactivator Complex:HES5 Gene = complex of HES5 gene, NOTCH1 PEST Domain Mutants Coactivator Complex
Evidence (PubMed): 20972443

Step 15. NOTCH1 PEST domain mutants stimulate HES5 transcription
HES5 gene -> HES5
Takes place in: nucleoplasm
Activators (+): NOTCH1 PEST Domain Mutants Coactivator Complex:HES5 Gene (active unit: NOTCH1 PEST Domain Mutants Coactivator Complex)
NICD1 PEST domain mutants are expected to stimulate HES5 transcription in a similar manner to wild-type NICD1 (Arnett et al. 2010).
Evidence (PubMed): 20972443

Step 16. NOTCH1 PEST domain mutants bind MYC promoter
MYC gene + NOTCH1 PEST Domain Mutants Coactivator Complex -> NOTCH1 PEST Domain Mutants Coactivator Complex:MYC Gene
Takes place in: nucleoplasm
NICD1 PEST domain mutant coactivator complexes are expected to bind MYC promoter in a similar manner to the wild-type NOTCH1 Coactivator Complex (Palomero et al. 2006).
Where:
  NOTCH1 PEST Domain Mutants Coactivator Complex:MYC Gene = complex of MYC gene, NOTCH1 PEST Domain Mutants Coactivator Complex
Evidence (PubMed): 17114293
Next: step 17

Step 17. NOTCH1 PEST domain mutants stimulate MYC transcription
MYC gene -> MYC
Takes place in: nucleoplasm
Activators (+): NOTCH1 PEST Domain Mutants Coactivator Complex:MYC Gene (active unit: NOTCH1 PEST Domain Mutants Coactivator Complex)
NICD1 PEST domain mutants are expected to stimulate MYC transcription in a similar manner to wild-type NICD1 (Palomero et al. 2006).
Evidence (PubMed): 17114293

Step 18. NOTCH1 PEST domain mutants bind DLL1
NOTCH1 PEST domain mutants + DLL1 -> DLL1:NOTCH1 PEST Domain Mutants
Takes place in: plasma membrane
NOTCH1 PEST domain mutants are expected to bind to DLL1 ligand in an identical fashion to wild-type NOTCH1 (Jarriault et al. 1998, Yang et al. 2005, Cordle et al. 2008).
Evidence (PubMed): 18296446, 9819428, 15574878

Step 19. NOTCH1 PEST domain mutants bind DLL4
DLL4 + NOTCH1 PEST domain mutants -> DLL4:NOTCH1 PEST Domain Mutants
Takes place in: plasma membrane
NOTCH1 PEST domain mutants are expected to bind to DLL4 ligand in an identical fashion to wild-type NOTCH1 (Koch et al. 2008, Hozumi et al. 2008, Benedito et al. 2009).
Evidence (PubMed): 18824585, 19524514, 18824583

Step 20. NOTCH1 PEST domain mutants bind JAG2
JAG2 + NOTCH1 PEST domain mutants -> JAG2:NOTCH1 PEST Domain Mutants
Takes place in: plasma membrane
NOTCH1 PEST domain mutants are expected to bind to JAG2 ligand in an identical fashion to wild-type NOTCH1 (Luo et al. 1997, Shimizu et al. 2000).
Evidence (PubMed): 11006133, 9315665

Step 21. NOTCH1 PEST domain mutants bind JAG1
NOTCH1 PEST domain mutants + JAG1 -> JAG1:NOTCH1 PEST Domain Mutants
Takes place in: plasma membrane
NOTCH1 PEST domain mutants are expected to bind to JAG1 ligand in an identical fashion to wild-type NOTCH1 (Li et al. 1998, Benedito et al. 2009).
Evidence (PubMed): 9462510, 19524514

Genes (58): ADAM10, ADAM17, APH1A, APH1B, CCNC, CDK8, CREBBP, CUL1, DLL1, DLL4, EP300, FBXW7, HDAC1, HDAC10, HDAC11, HDAC2, HDAC3, HDAC4, HDAC5, HDAC6, HDAC7, HDAC8, HDAC9, HES1, HES5, HEY1, HEY2, HEYL, JAG1, JAG2, KAT2A, KAT2B, MAML1, MAML2, MAML3, MAMLD1, MIB1, MIB2, MYC, NCOR1, NCOR2, NCSTN, NEURL1, NEURL1B, NOTCH1, PSEN1, PSEN2, PSENEN, RBPJ, RBX1, RPS27A, SKP1, SNW1, TBL1X, TBL1XR1, UBA52, UBB, UBC